pseudomonine biosynthesis

Organisms with evidence: Pseudomonas entomophila L48, Acinetobacter baumannii, Vibrio anguillarum serovar O1, Bacillus subtilis, Pseudomonas syringae pv. syringae, Yersinia pestis
Source: MetaCyc
The source copy stores no step order; order and directions below are inferred from shared metabolites.

Reactions in order:
1. a salicyl-N-threonyl-[PmsG non-ribosomal peptide synthase protein] => a salicylmethyloxazolinyl-[PmsG non-ribosomal peptide synthase] + H2O (EC 3.3.2.-; RXN-19437)
   enzyme: salicyl-L-threonine cyclase [Pseudomonas entomophila], encoded by pmsD (PSEEN2503)
   follows step 6
2. histamine + oxygen + NADPH => N-hydroxyhistamine + NADP+ + H2O (EC 1.14.13.M66; RXN-19438)
   enzyme: histamine N-monooxygenase [Acinetobacter baumannii], encoded by basC (A0A0D5YG30)
   enzyme: histamine N-monooxygenase [Pseudomonas entomophila], encoded by pmsF (Q1IAL1); cofactors: FAD
   enzyme: histamine N-monooxygenase [Vibrio anguillarum serovar O1], encoded by angU (Q6W4T1)
3. N-hydroxyhistamine + a salicylmethyloxazolinyl-[PmsG non-ribosomal peptide synthase] => pre-pseudomonine + a [PmsG non-ribosomal peptide synthase] (RXN-19439)
   enzyme: pre-pseudomonine synthase [Pseudomonas entomophila], encoded by pmsD (PSEEN2503)
   follows step 1
4. L-threonine + ATP + H+ => (L-threonyl)adenylate + diphosphate (RXN-9377)
   enzyme: holo-[DhbF non-ribosomal peptide synthase] [Bacillus subtilis], encoded by dhbF
   enzyme: holo-[DhbF non-ribosomal peptide synthase] [Pseudomonas entomophila], encoded by pmsD (PSEEN2503)
   enzyme: holo-[DhbF non-ribosomal peptide synthase] [Acinetobacter baumannii], encoded by basA (A0A0D5YF58)
   enzyme: holo-[DhbF non-ribosomal peptide synthase] [Pseudomonas syringae], encoded by syrB1 (Q52400)
5. (L-threonyl)adenylate + a [PmsG non-ribosomal peptide synthase] => an L-threonyl-[PmsG non-ribosomal peptide synthase] + AMP + H+ (RXN-19435)
   enzyme: PmsD non-ribosomal peptide synthase [Pseudomonas entomophila], encoded by pmsD (PSEEN2503)
   follows step 3
6. a salicyl-[PmsE non-ribosomal peptide synthase] + an L-threonyl-[PmsG non-ribosomal peptide synthase] => a salicyl-N-threonyl-[PmsG non-ribosomal peptide synthase protein] + a [PmsE non-ribosomal peptide synthase] + H+ (EC 2.3.1.-; RXN-19436)
   enzyme: salicyl-[PmsE]:L-threonyl-[PmsG] salicyltransferase [Pseudomonas entomophila], encoded by pmsD (PSEEN2503)
   follows step 8
7. H+ + salicylate + ATP => (salicyl)adenylate + diphosphate (RXN-11113)
   enzyme: salicyl-AMP ligase [Yersinia pestis], encoded by ybtE (Q56950)
8. (salicyl)adenylate + a [PmsE non-ribosomal peptide synthase] => a salicyl-[PmsE non-ribosomal peptide synthase] + AMP + H+ (RXN-19434)
   enzyme: salicylate--[PmsE non-ribosomal peptide synthase] ligase [Pseudomonas entomophila], encoded by pmsE (PSEEN2505)
   follows step 6
9. pre-pseudomonine => pseudomonine (RXN-19433; spontaneous)
   follows step 3

Genes (9): pmsD, basC, pmsF, angU, dhbF, basA, syrB1, ybtE, pmsE

Identifier: PWY-7983
Pathway class: Siderophore and Metallophore Biosynthesis
Expected taxonomic range: Bacteria
